L-glutamine biosynthesis III

Organism: Arabidopsis thaliana
Source: AraCyc 15.0

Reaction steps:
1. phosphate + pyruvate + ATP => H+ + phosphoenolpyruvate + AMP + diphosphate (EC 2.7.9.1; PYRUVATEORTHOPHOSPHATE-DIKINASE-RXN)
   enzyme: pyruvate, orthophosphate dikinase, encoded by AT4G15530.5; located in cytosol; evidence: computational, PMID 16915520
2. phosphoenolpyruvate + hydrogencarbonate => phosphate + oxaloacetate (EC 4.1.1.31; PEPCARBOX-RXN)
   enzyme: phosphoenolpyruvate carboxylase, encoded by PPC3 (AT3G14940.1); evidence: experimental, PMID 19605358, 17894783, 20202167
   enzyme: phosphoenolpyruvate carboxylase, encoded by AT3G42628.1, AT1G68750.1, AT2G42600.1; evidence: computational
   enzyme: phosphoenolpyruvate carboxylase, encoded by PPC1 (AT1G53310.1); evidence: computational, PMID 17894783
3. oxaloacetate + acetyl-CoA + H2O => H+ + citrate + coenzyme A (EC 2.3.3.16, 2.3.3.1; CITSYN-RXN)
   enzyme: citrate synthase, encoded by AT2G42790.1, AT3G58750.1; located in peroxisome; evidence: computational, experimental, PMID 15923350
   enzyme: citrate synthase, encoded by AT3G60100.2; evidence: computational
   enzyme: citrate synthase, encoded by AT2G44350.2; located in mitochondrion; evidence: experimental, PMID 10427772
   enzyme: AT2G11270.1, encoded by AT2G11270.1; evidence: computational
   enzyme: citrate (Si)-synthase, encoded by AT3G58740.1; evidence: computational
4. citrate <=> cis-aconitate + H2O (EC 4.2.1.3; ACONITATEDEHYDR-RXN)
   enzyme: aconitase, encoded by ACO1 (AT4G35830.1), ACO2 (AT4G26970.1), ACO3 (AT2G05710.1); evidence: computational, experimental, PMID 17013749
   enzyme: aconitate hydratase, encoded by AT5G54950.1; evidence: computational
5. cis-aconitate + H2O <=> D-threo-isocitrate (EC 4.2.1.3; ACONITATEHYDR-RXN)
   enzyme: aconitase, encoded by ACO2 (AT4G26970.1), ACO1 (AT4G35830.1); evidence: experimental, PMID 17013749
   enzyme: aconitate hydratase, encoded by AT5G54950.1; evidence: computational
   enzyme: aconitase, encoded by ACO3 (AT2G05710.1); evidence: computational, experimental, PMID 17013749
6. D-threo-isocitrate + NADP+ <=> NADPH + 2-oxoglutarate + CO2 (EC 1.1.1.42; ISOCITDEH-RXN)
   enzyme: isocitrate dehydrogenase (NADP+), encoded by AT5G14590.1, AT1G54340.1; evidence: computational
   enzyme: NADP+-dependent isocitrate dehydrogenase, encoded by cICDH (AT1G65930.1); evidence: computational, experimental, PMID 20199623
7. NAD+ + D-threo-isocitrate => NADH + CO2 + 2-oxoglutarate (EC 1.1.1.286, 1.1.1.41; ISOCITRATE-DEHYDROGENASE-NAD+-RXN)
   enzyme: NAD+-dependent isocitrate dehydrogenase regulatory subunit, encoded by IDH-II (AT2G17130.1), IDH-I (AT4G35260.1); located in mitochondrion; evidence: computational, experimental, PMID 17468208, 16527867
   enzyme: NAD+-dependent isocitrate dehydrogenase catalytic subunit, encoded by IDH-V (AT5G03290.1); located in mitochondrion; evidence: computational, experimental, PMID 17468208, 16527867
   enzyme: NAD+-dependent isocitrate dehydrogenase regulatory subunit, encoded by IDH-III (AT4G35650.1); located in mitochondrion; evidence: computational, experimental, PMID 16527867
   enzyme: NAD+-dependent isocitrate dehydrogenase catalytic subunit, encoded by IDH-VI (AT3G09810.1); located in mitochondrion; evidence: computational, experimental, PMID 16527867
   enzyme: isocitrate dehydrogenase (NAD+), encoded by AT1G32480.1; evidence: computational
   enzyme: NAD+-dependent isocitrate dehydrogenase, encoded by IDH-V (AT5G03290.1) + IDH-II (AT2G17130.1); located in mitochondrion; evidence: experimental, PMID 16527867
   follows step 5
8. 2-oxoglutarate + L-glutamine + 2 reduced ferredoxin [iron-sulfur] cluster + 2 H+ => 2 oxidized ferredoxin [iron-sulfur] cluster + 2 L-glutamate (EC 1.4.7.1; GLUTAMATE-SYNTHASE-FERREDOXIN-RXN)
   enzyme: glutamate synthase (ferredoxin-dependent), encoded by AT5G04140.2; evidence: experimental
   enzyme: glutamate synthase (ferredoxin)<p, encoded by AT2G41220.1; evidence: computational
   follows step 6
9. ammonium + L-glutamate + ATP => H+ + L-glutamine + ADP + phosphate (EC 6.3.1.2; GLUTAMINESYN-RXN)
   enzyme: glutamine synthetase, encoded by GLN1;1 (AT5G37600.1); Km ATP 300 µM, L-glutamate 11000 µM, ammonia 10 µM; located in cytosol; evidence: experimental, PMID 14757761
   enzyme: glutamine synthetase, encoded by GLN2 (AT5G35630.1); located in chloroplast, mitochondrion; evidence: experimental, PMID 15273293
   enzyme: glutamine synthetase, encoded by GLN1;2 (AT1G66200.3); Km ATP 1100 µM, L-glutamate 3800 µM, ammonia 2450 µM; located in cytosol; evidence: experimental, PMID 14757761
   enzyme: glutamate-ammonia ligase, encoded by GLN1;5 (AT1G48470.1); located in cytosol; evidence: author statement, computational, PMID 14757761
   enzyme: glutamine synthetase, encoded by GLN1;3 (AT3G17820.1); Km ATP 850 µM, L-glutamate 3900 µM, ammonia 1210 µM; located in cytosol; evidence: experimental, PMID 14757761
   enzyme: glutamine synthetase, encoded by GLN1;4 (AT5G16570.1); Km ATP 400 µM, L-glutamate 600 µM, ammonia 48 µM; located in cytosol; evidence: experimental, PMID 14757761
   enzyme: glutamate-ammonia ligase, encoded by AT3G53180.1; evidence: computational

Genes (35): PPDK, PPC3, AT3G42628, PPC4, PPC2, PPC1, CSY3, CSY5, ATCS, AT2G11270, CSY2, CSY1, ACO1, ACO2, AT5G54950, ACO3, AT5G14590, ICDH, cICDH, IDH2, IDH-V, IDH-III, IDH-VI, IDH1, IDH-IV, GLU1, GLU2, GSR 1, GS2, GSR2, GLN1;5, GLN1.3, GLN1;4, NodGS, FdC1

Identifier: PWY-6549
Synonyms: L-glutamine biosynthesis (nitrogen remobilization from senescing leaves); glutamine biosynthesis (nitrogen remobilization from senescing leaves)
Pathway class: L-glutamine Biosynthesis
Linked pathways: pyruvate -> L-alanine degradation III
Evidence: experimental
References: PMID 20202167

Summary:
General Background

In plants, the protein levels in seeds influence seed survival in natural settings and help determine the seeds' nutritional value and processing properties when they are grown for human and animal consumption. A large fraction of this protein content may be derived from the remobilization of nitrogen from proteins in senescing leaves [PMID 11244107, 16690166, 17244043]. This nitrogen can be transported in the form of amino acids, prinicipally glutamine, through the phloem. Improving the efficiency of this process could lead to the production of seed-based crops with higher protein levels [PMID 20202167].

One of the enzymes in this pathway, pyruvate, orthodiphosphate dikinase (PPDK), plays a prominent role in photosynthesis in C4 plants such as Zea mays (maize), yet it is also expressed in C3 plants, such as Arabidopsis thaliana col. This pathway may help to explain the physiological function of PPDK in C3 plants [PMID 20202167]. Interestingly, in all plant species studied to date, both a cytosolic and a chloroplastic isoform of the PPDK enzyme are generated from alternative promoters upstream of the same chromosomal locus. Over-expression of the cytosolic form of this enzyme in Arabidopsis during senescence can lead to an increase in seed weight and seed nitrogen content indicating that this form of the enzyme may be important for nitrogen remobilization [PMID 20202167]. 

About This Pathway

Portions of this pathway likely occurs in several subcellular compartments, notably, the cytosol, mitochondria, and chloroplast. The pyruvate that initally feeds into this pathway may be derived from the deamination of some amino acids, such as threonine, glycine, serine, alanine, and cysteine. 

Starting with pyruvate, after the sequential activities of cytosolic PPDK and PEP carboxylase, the oxaloacetate (OAA) produced can flow into the TCA cycle in the mitochondria where it can be converted to citrate. The citrate may be metabolized in the mitochondria or the cytosol by aconitase. The subsequent transformation of isocitrate into 2-oxoglutarate can be catalyzed by NAD+-dependent isocitrate dehydrogenase in the mitochondria [PMID 16527867] or by NADP+-dependent isocitrate dehydrogenase in the cytosol [PMID 20199623, 20202167].

In the chloroplast, this 2-oxoglutarate carbon skeleton can then be transformed into a nitrogen-transporting amino acid by the activities of glutamate synthase and glutamine synthase. The resulting L-glutamine can then be exported to seeds through the phloem [PMID 20202167].
